PDE4A: pathway-derived functional interactions
Reactome functional interaction network. Organism: Homo sapiens.

- PDE4A is acted on by [expression control] MYC.